PRR20D
Organism: Homo sapiens
Identifier: P86480
Protein name: Proline-rich protein 20D

Regulation collected from pathway and interaction resources:
Binding partners, no direction known: FOXP3 [HuRI, IntAct; PMID 32296183]; PHF1 [HuRI, IntAct; PMID 32296183]

Intercellular roles and location: intracellular